Protein: TPH2 (tryptophan hydroxylase 2)
Species: Homo sapiens
Database: PhosphoSitePlus regulatory sites
Protein type: Amino Acid Metabolism - tryptophan; EC 1.14.16.4; Oxidoreductase
UniProt: Q8IWU9

Modified sites with a known effect (2):
- S19 phosphorylation: YWARRGFsLDSAVPE | function: protein stabilization; molecular association, regulation; enzymatic activity, induced | protein binding: 14-3-3 beta (induced); 14-3-3 epsilon (induced); 14-3-3 gamma (induced) | note: modulates serotonin production | PMID 15663479; 17973628; 18339632
- S104 phosphorylation: RKSRRRSsEVEIFVD | function: molecular association, regulation | protein binding: 14-3-3 epsilon (induced); 14-3-3 gamma (induced) | PMID 17973628
